Relations of Homo sapiens L-histidine in Recon X, through Pathway Commons
The pairs below are inferred automatically from reactions and complexes. Any citations are for those, not for the pair itself.

L-histidine is produced from Apotransferrin [PMID 17466261]; L-homocarnosine [PMID 2334521, 4026801]; Prothrombin [PMID 17466261]; apo-[acyl-carrier protein] [PMID 17466261]; carnosine [PMID 4026801].
L-histidine is used to produce Apotransferrin [PMID 911815, 10049700, 10574970, 11389679, 11557028, 11564694 and 4 more]; L-homocarnosine [PMID 448355, 487087]; Prothrombin [PMID 911815, 10049700, 10574970, 11389679, 11557028, 11564694 and 4 more]; adenosine 5'-monophosphate [PMID 448355, 487087, 911815, 1874447, 1998498, 2176490 and 25 more]; ammonium [PMID 8530107]; apo-[acyl-carrier protein] [PMID 911815, 10049700, 10574970, 11389679, 11557028, 11564694 and 4 more]; carnosine [PMID 448355, 487087]; histaminium [PMID 14466899]; thioredoxin dithiol [PMID 1874447, 1998498, 2176490, 2785919, 3170595, 10591208 and 8 more]; trans-urocanate [PMID 8530107].
L-histidine reacts with 4-Aminobutanoate [PMID 448355, 487087]; L-alanine [PMID 911815, 1874447, 1998498, 2176490, 2785919, 3170595 and 23 more]; L-argininium(1+) [PMID 911815, 8602861, 8661012, 10049700, 10395894, 10574970 and 15 more]; L-asparagine [PMID 911815, 1874447, 1998498, 2176490, 2785919, 3170595 and 23 more]; L-aspartate(1-) [PMID 911815, 1874447, 1998498, 2176490, 2785919, 3170595 and 23 more]; L-cysteine [PMID 911815, 1874447, 1998498, 2176490, 2785919, 3170595 and 23 more]; L-glutamate(1-) [PMID 911815, 1874447, 1998498, 2176490, 2785919, 3170595 and 23 more]; L-glutamine [PMID 911815, 1874447, 1998498, 2176490, 2785919, 3170595 and 23 more]; L-isoleucine [PMID 911815, 1874447, 1998498, 2176490, 2785919, 3170595 and 23 more]; L-leucine [PMID 911815, 1874447, 1998498, 2176490, 2785919, 3170595 and 23 more]; L-lysinium(1+) [PMID 911815, 1874447, 1998498, 2176490, 2785919, 3170595 and 23 more]; L-methionine [PMID 911815, 1874447, 1998498, 2176490, 2785919, 3170595 and 23 more]; L-phenylalanine [PMID 911815, 1874447, 1998498, 2176490, 2785919, 3170595 and 23 more]; L-proline [PMID 911815, 1874447, 1998498, 2176490, 2785919, 3170595 and 23 more]; L-serine [PMID 911815, 1874447, 1998498, 2176490, 2785919, 3170595 and 23 more]; L-threonine [PMID 911815, 1874447, 1998498, 2176490, 2785919, 3170595 and 23 more]; L-tryptophan [PMID 911815, 1874447, 1998498, 2176490, 2785919, 3170595 and 23 more]; L-tyrosine [PMID 911815, 1874447, 1998498, 2176490, 2785919, 3170595 and 23 more]; L-valine [PMID 911815, 1874447, 1998498, 2176490, 2785919, 3170595 and 23 more]; beta-alanine [PMID 448355, 487087]; glycine [PMID 911815, 1874447, 1998498, 2176490, 2785919, 3170595 and 23 more].